Organism: Helicobacteraceae
Source: RegPrecise 3
Regulator type: RNA regulatory element
Genomes: Helicobacter pylori J99 (2 genes); Helicobacter acinonychis str. Sheeba (2 genes); Helicobacter mustelae 12198 (1 genes)

Regulated gene orthologs, most conserved first:
- pnuT (Predicted thiamin transporter PnuT): 2 of 3 genomes (jhp1210, Hac_0206)
- tnr3 (Thiamin pyrophosphokinase (EC 2.7.6.2)): 2 of 3 genomes (jhp1211, Hac_0207)
- omp_thi (Predicted thiamin-specific outer membrane transporter, TonB-dependent): 1 of 3 genomes (HMU13980)

Regulog: TPP - Helicobacteraceae
Biological process: Thiamine transport; Thiamine biosynthesis
Effector: Thiamine pyrophosphate
Regulator family: RF00059
